Pathway figure: Immune Checkpoint Inhibitors in Prostate Cancer
Paper: Immune Checkpoint Inhibitors in Prostate Cancer. Shobi Venkatachalam, et al. Cancers (Basel). 2021 May;13(9):2187. PMC8125096, F1
Candidate Homo sapiens genes, from OCR of the figure and alias matching: HLA-C, IFNA1, CD274, STING1, NFKB1, CGAS, MRC1, POLD1, POLE

Caption: Select mechanisms to target immune pathways in prostate cancer (A) Viral vector from a vaccine containing a sequence for antigen presentation such as prostate-specific antigen or other targets that may be enriched in prostate cancer. (B) Many mutations commonly found in prostate cancer cause DNA repair deficiency or replication defects and lead to more mutations. If these mutations result in changes to the amino acid sequence of a protein, they can serve as potential tumor-specific neoantigens. (C) Treatment with poly-ADP (ribose) polymerase inhibitors (PARPis) can cause DNA to leak into the cytoplasm and trigger the cGAS-STING pathway which can induce an immunostimulatory response. Figure created via Adobe Inc. (2021). Adobe Illustrator version 25.2.3. Retrieved from https://adobe.com/products/illustrator (accessed on 11 April 2021).
